Gadobenate dimeglumine (USAN)
KEGG drug D04283
Also called: Meglumine gadobenate (JAN); Multihance (TN)

[Properties]
  Formula: C22H26N3O11. (C7H17NO5)2. Gd. 2H
  Exact mass: 1058.3178
  Mol weight: 1058.15

[Efficacy]
  Diagnostic aid (paramagnetic)

[Classification]
  Anatomical Therapeutic Chemical (ATC) classification > V VARIOUS > V08 CONTRAST MEDIA > V08C MAGNETIC RESONANCE IMAGING CONTRAST MEDIA > V08CA Paramagnetic contrast media > V08CA08 Gadobenic acid
  New drug approvals in the USA [br08319.html] > New molecular entities and new therapeutic biological products
  New drug approvals in the USA, Europe and Japan [br08328.html] > Approval dates by FDA, EMA and PMDA

[Comment]
  ATC code: V08CA08
  Chemical structure group: DG01186
  Product (DG01186): D04283<US>

[Cross-references]
  CAS: 12700-20-8
  PubChem: 47206217
  LigandBox: D04283
